FASN (Homo sapiens): relations recorded in Recon X (part 1 of 2)
These relations were computed from reaction records, so a cited paper may support only one of the underlying steps.

FASN catalyses a step that follows the step catalysed by AACS [PMID 2669958, 9759482, 10843999, 11756679, 12623130, 14598172 and 2 more]; AANAT [PMID 8661026, 11756679, 15507492]; ABAT [PMID 4424886, 4441366, 5099217, 7721088, 8329439, 10407778 and 5 more]; ABCD1 [PMID 2669958, 4424886, 4441366, 5099217, 8329439, 10585886 and 7 more]; ACACA [PMID 2669958, 7567999, 7732023, 9099716, 10677481, 11756679 and 11 more]; ACACB [PMID 2669958, 7567999, 11756679, 15507492, 20952656]; ACAT2 [PMID 2669958, 11756679, 15507492]; ACLY [PMID 1371749, 2295639, 2669958, 11756679, 12689621, 15507492 and 6 more]; ACO1 [PMID 4424886, 4441366, 5099217, 8087205, 8329439, 10585886 and 3 more]; ACO2 [PMID 4424886, 4441366, 5099217, 8087205, 8329439, 10585886 and 3 more]; ACOT12 [PMID 238571, 2669958, 2901103, 6109001, 9759482, 10843999 and 7 more]; ACOT6 [PMID 9153233, 10092594, 10578051, 10817395, 10944470, 11013297 and 6 more]; ACP2 [PMID 3741411, 6884990, 10884298, 11756679, 12239217, 12543708 and 2 more]; ACP3 [PMID 3741411, 6884990, 10884298, 11756679, 12239217, 12543708 and 2 more]; ACP5 [PMID 3741411, 6884990, 10884298, 11756679, 12239217, 12543708 and 2 more]; ACP6 [PMID 3741411, 6884990, 10884298, 11756679, 12239217, 12543708 and 2 more]; ACSBG2 [PMID 9759482, 14598172, 16868315, 17762044, 18406340]; ACSL1 [PMID 1531127, 2669958, 9759482, 9784915, 10479480, 10675551 and 8 more]; ACSL3 [PMID 1531127, 2669958, 9759482, 9784915, 10479480, 10675551 and 8 more]; ACSL4 [PMID 9759482, 9784915, 10479480, 10675551, 11060359, 11356164 and 6 more]; ACSL5 [PMID 1531127, 2669958, 9759482, 9784915, 10479480, 10675551 and 7 more]; ACSS2 [PMID 2669958, 9759482, 10843999, 11756679, 12623130, 12689621 and 3 more]; ADA [PMID 1550832, 8438778, 12381379, 15016824]; ADK [PMID 9759482, 14598172, 18406340]; ADSL [PMID 1302001, 2004782, 4424886, 4441366, 5099217, 8329439 and 5 more].
FASN catalyses a step that follows the step catalysed by AGPAT1 [PMID 11756679, 15507492]; AGPAT2 [PMID 11756679, 15507492]; AGPAT4 [PMID 11756679, 15507492]; AGPAT5 [PMID 11756679, 15507492]; AHCY [PMID 1550832, 2596825, 8438778, 12590576]; AHCYL2 [PMID 1550832, 8438778]; AK1 [PMID 9759482, 14598172, 18406340]; AK5 [PMID 9434148, 9759482, 14598172, 18406340]; AK7 [PMID 9759482, 14598172, 18406340]; AKR1C4 [PMID 271969, 1591235, 4026854, 7077149]; AKR1D1 [PMID 1554355, 1591235, 3459552]; ALDH1A3 [PMID 6884990, 9759482, 11579996, 11756679, 11946484, 12810727 and 3 more]; ALDH1B1 [PMID 5487878, 6338006, 6379302, 8155713, 9538213, 11182138]; ALDH2 [PMID 5487878, 6338006, 6379302, 8155713, 9538213, 11182138]; ALDH3A1 [PMID 6884990, 9759482, 11579996, 11756679, 11946484, 12810727 and 3 more]; ALDH3A2 [PMID 5487878, 6338006, 6379302, 8155713, 9538213, 11182138]; ALDH3B1 [PMID 6884990, 9759482, 11579996, 11756679, 11946484, 12810727 and 3 more]; ALDH3B2 [PMID 6884990, 9759482, 11579996, 11756679, 11946484, 12810727 and 3 more]; ALDH4A1 [PMID 454616, 2088925, 4424886, 4441366, 5099217, 8329439 and 5 more]; ALDH7A1 [PMID 5487878, 6338006, 6379302, 8155713, 9538213, 11182138]; ALDH9A1 [PMID 5487878, 6338006, 6379302, 8155713, 9538213, 11182138]; ALPG [PMID 3741411, 6884990, 10884298, 11756679, 12239217, 12543708 and 2 more]; ALPI [PMID 3741411, 6884990, 10884298, 11756679, 12239217, 12543708 and 2 more]; ALPL [PMID 3741411, 6884990, 10884298, 11756679, 12239217, 12543708 and 2 more]; ALPP [PMID 3741411, 6884990, 10884298, 11756679, 12239217, 12543708 and 2 more].
FASN catalyses a step that follows the step catalysed by AMY1A [PMID 385176, 890964, 3109378, 8528071]; AMY1B [PMID 385176, 890964, 3109378, 8528071]; AMY1C [PMID 385176, 890964, 3109378, 8528071]; AMY2A [PMID 385176, 890964, 3109378, 8528071]; AMY2B [PMID 385176, 890964, 3109378, 8528071]; APRT [PMID 9759482, 14598172, 14674717, 15196008, 18406340]; ASL [PMID 3463959, 4424886, 4441366, 5099217, 8329439, 10585886 and 5 more]; ASNS [PMID 2564390, 2886907, 9759482, 14598172, 18406340]; BAAT [PMID 9153233, 9759482, 10092594, 10578051, 10817395, 10884298 and 11 more]; BBOX1 [PMID 4424886, 4441366, 5099217, 8329439, 9753662, 10585886 and 3 more]; BCAT1 [PMID 4424886, 4441366, 5099217, 6933702, 8329439, 9165094 and 4 more]; BCAT2 [PMID 4424886, 4441366, 5099217, 6933702, 8329439, 9165094 and 4 more]; BPNT1 [PMID 9759482, 10224133, 14598172, 18406340]; CDIPT [PMID 1313850, 1992775, 2425833, 3085711, 7822436, 8240303 and 1 more]; CHAT [PMID 2669958, 10861222, 11756679, 15507492]; COASY [PMID 11756679, 15507492]; CPT1A [PMID 44, 1988962, 2669958, 3955080, 7551818, 7977144 and 33 more]; CPT1B [PMID 44, 1988962, 2669958, 3955080, 7551818, 7977144 and 33 more]; CPT1C [PMID 44, 1988962, 2669958, 3955080, 7551818, 7977144 and 33 more]; CPT2 [PMID 44, 1988962, 2669958, 3955080, 7551818, 7977144 and 33 more]; CYB5R1 [PMID 1904693, 4424190, 6432599, 7515853, 7690540, 7718542 and 24 more]; CYB5R3 [PMID 1904693, 4424190, 6432599, 7515853, 7690540, 7718542 and 24 more]; DGAT1 [PMID 11481335, 11756679, 15507492]; DGAT2 [PMID 11481335, 11756679, 15507492]; ECHS1 [PMID 4452359, 6137188, 7567999, 7834997, 8962082, 11750882 and 2 more].
FASN catalyses a step that follows the step catalysed by ELOVL4 [PMID 11138005, 11756679, 15189125, 15507492]; ENPP1 [PMID 1315502, 3741411, 6884990, 9759482, 10884298, 11756679 and 6 more]; FAH [PMID 4424886, 4441366, 5099217, 8329439, 10585886, 14598172 and 2 more]; FAM227B [PMID 448355, 487087, 9759482, 14598172, 18406340]; FDFT1 [PMID 656447, 3190233, 4424886, 4441366, 5099217, 7616245 and 6 more]; FH [PMID 4424886, 4441366, 5099217, 8329439, 10585886, 14598172 and 5 more]; GALK1 [PMID 448355, 487087, 9759482, 14598172, 18406340]; GLUD2 [PMID 3368458, 4424886, 4441366, 5099217, 8329439, 10585886 and 4 more]; GLYCTK [PMID 4561013, 11756679, 12815048, 15507492]; GMPS [PMID 9759482, 14598172, 18406340]; GNPAT [PMID 9459311, 11756679, 15507492]; GNPNAT1 [PMID 11756679, 15507492]; GOT1 [PMID 2225456, 3346220, 4424886, 4441366, 5099217, 6930651 and 7 more]; GOT2 [PMID 754189, 1973834, 3346220, 4424886, 4441366, 5099217 and 7 more]; GPAT4 [PMID 11756679, 15507492]; GPD2 [PMID 1924964, 2009071, 2884217, 7341659, 9759482, 10843999 and 4 more]; GPT [PMID 4424886, 4441366, 5099217, 8329439, 9866202, 10585886 and 5 more]; GPT2 [PMID 4424886, 4441366, 5099217, 8329439, 9866202, 10585886 and 5 more]; HADH [PMID 4452359, 6137188, 7567999, 7834997, 8962082, 11750882 and 2 more]; HIBCH [PMID 8824301, 11756679, 15507492]; HLCS [PMID 9759482, 14598172, 18406340]; HMGCR [PMID 6833883, 11756679, 15507492, 17015489, 18216769]; HMGCS1 [PMID 1358203, 11756679, 15507492]; HMGCS2 [PMID 1358203, 11756679, 15507492]; HSD17B10 [PMID 4452359, 6137188, 7567999, 7834997, 8962082, 11750882 and 2 more].
FASN catalyses a step that follows the step catalysed by HSD17B4 [PMID 4452359, 6137188, 7567999, 7834997, 8962082, 11750882 and 2 more]; IDH1 [PMID 319948, 894284, 1735445, 1988962, 2355017, 3003502 and 17 more]; IDH2 [PMID 319948, 894284, 1735445, 1988962, 2355017, 3003502 and 18 more]; IDH3A [PMID 4424886, 4441366, 5099217, 8329439, 10585886, 10601238 and 4 more]; IDH3B [PMID 4424886, 4441366, 5099217, 8329439, 10585886, 10601238 and 4 more]; IDH3G [PMID 4424886, 4441366, 5099217, 8329439, 10585886, 10601238 and 4 more]; IMPA1 [PMID 1313850, 1377913, 1992775, 2906139, 3085711, 7822436 and 3 more]; IMPA2 [PMID 1313850, 1377913, 1992775, 2906139, 3085711, 7822436 and 3 more]; KYAT1 [PMID 4424886, 4441366, 5099217, 8329439, 8908429, 10559215 and 5 more]; LCT [PMID 3109378, 5774109]; LDHA [PMID 4066712, 4424886, 4441366, 5099217, 7814412, 8329439 and 4 more]; LDHAL6B [PMID 4066712, 4424886, 4441366, 5099217, 7814412, 8329439 and 4 more]; LDHB [PMID 4066712, 4424886, 4441366, 5099217, 7814412, 8329439 and 4 more]; LEFTY1 [PMID 438652, 6173037, 9759482, 10749848, 10884298, 11756679 and 4 more]; LYZL1 [PMID 385176, 890964, 3109378, 8528071]; MAN1C1 [PMID 319948, 894284, 3003502, 4424886, 4436326, 4441366 and 7 more]; MDH1 [PMID 4424886, 4441366, 5099217, 8329439, 9933076, 10585886 and 4 more]; MDH1B [PMID 4424886, 4441366, 5099217, 8329439, 9933076, 10585886 and 4 more]; MDH2 [PMID 4424886, 4441366, 5099217, 8329439, 9933076, 10585886 and 4 more]; MECR [PMID 4452359, 6137188, 7567999, 7834997, 8962082, 11750882 and 2 more]; MGAM [PMID 1560017, 3109378, 3143729]; MLYCD [PMID 2669958, 11756679, 15507492]; MOGAT1 [PMID 11756679, 15507492]; MOGAT2 [PMID 11756679, 15507492]; NADSYN1 [PMID 9759482, 14598172, 18406340].
FASN catalyses a step that follows the step catalysed by NOS3 [PMID 1904693, 4424190, 6432599, 7545544, 7558036, 7690540 and 24 more]; NT5C2 [PMID 1550832, 8438778, 11133996]; NUDT12 [PMID 3741411, 6884990, 10884298, 11756679, 12239217, 12543708 and 2 more]; NUDT2 [PMID 7767787, 9479504, 9759482, 14598172, 18406340]; NUDT5 [PMID 9759482, 10567213, 10722730, 12717453, 14598172, 18406340]; OAT [PMID 4424886, 4441366, 5099217, 8329439, 9514741, 10585886 and 3 more]; OLAH [PMID 9159116, 11756679, 15507492]; OXCT1 [PMID 4424886, 4441366, 5099217, 8329439, 10585886, 10964512 and 4 more]; OXCT2 [PMID 4424886, 4441366, 5099217, 8329439, 10585886, 10964512 and 4 more]; OXSM [PMID 2396980, 3578517, 4452359, 6137188, 7567999, 7834997 and 4 more]; PDE10A [PMID 8884271, 9210593, 9419816, 9759482, 10725373, 10872825 and 16 more]; PDE11A [PMID 8884271, 9210593, 9419816, 9759482, 10725373, 10872825 and 16 more]; PDE1B [PMID 8884271, 9210593, 9419816, 9759482, 10725373, 10872825 and 16 more]; PDE1C [PMID 8884271, 9210593, 9419816, 9759482, 10725373, 10872825 and 16 more]; PDE3A [PMID 8884271, 9210593, 9419816, 9759482, 10725373, 10872825 and 16 more]; PDE4A [PMID 8884271, 9210593, 9419816, 9759482, 10725373, 10872825 and 16 more]; PDE4B [PMID 8884271, 9210593, 9419816, 9759482, 10725373, 10872825 and 16 more]; PDE4D [PMID 8884271, 9210593, 9419816, 9759482, 10725373, 10872825 and 16 more]; PDE7B [PMID 8884271, 9210593, 9419816, 9759482, 10725373, 10872825 and 16 more]; PDE8B [PMID 8884271, 9210593, 9419816, 9759482, 10725373, 10872825 and 16 more]; PECR [PMID 4452359, 6137188, 7567999, 7834997, 8962082, 11750882 and 2 more]; PIGW [PMID 11756679, 14517336, 15507492]; PLD2 [PMID 1313850, 1992775, 3085711, 3135804, 7822436, 8240303 and 1 more]; PLOD1 [PMID 4424886, 4441366, 5099217, 8329439, 10585886, 14598172 and 2 more]; PLOD3 [PMID 4424886, 4441366, 5099217, 8329439, 10585886, 14598172 and 2 more].
FASN catalyses a step that follows the step catalysed by PNP [PMID 1550832, 6087295, 8438778, 9305963, 14706628]; PPCS [PMID 9759482, 14598172, 18406340]; PRPS1 [PMID 9759482, 14598172, 18406340]; PRPS2 [PMID 9759482, 14598172, 18406340]; PSAT1 [PMID 4424886, 4441366, 5099217, 8329439, 10585886, 12633500 and 3 more]; PYCR1 [PMID 438652, 6173037, 9759482, 10749848, 10884298, 11756679 and 4 more]; PYCR2 [PMID 438652, 6173037, 9759482, 10749848, 10884298, 11756679 and 4 more]; PYCR3 [PMID 438652, 6173037, 9759482, 10749848, 10884298, 11756679 and 4 more]; SAT1 [PMID 11756679, 12803540, 15507492]; SAT2 [PMID 11756679, 12803540, 15507492]; SDHA [PMID 4424886, 4441366, 5099217, 6945861, 8329439, 10585886 and 3 more]; SDHB [PMID 4424886, 4441366, 5099217, 6945861, 8329439, 10585886 and 3 more]; SDHC [PMID 4424886, 4441366, 5099217, 6945861, 8329439, 10585886 and 3 more]; SDHD [PMID 4424886, 4441366, 5099217, 6945861, 8329439, 10585886 and 3 more]; SEPHS1 [PMID 6461656, 8811175, 9759482, 14598172, 18406340]; SI [PMID 1560017, 3109378, 3143729]; SLC13A2 [PMID 4424886, 4441366, 5099217, 8329439, 8946005, 8967342 and 4 more]; SLC13A3 [PMID 4424886, 4441366, 5099217, 8329439, 10099705, 10585886 and 4 more]; SLC25A10 [PMID 3587497, 4424886, 4441366, 5099217, 8329439, 10585886 and 3 more]; SLC25A11 [PMID 4424886, 4441366, 5099217, 8329439, 10585886, 14598172 and 2 more]; SLC25A15 [PMID 1904693, 4424190, 6432599, 7690540, 7718542, 9751058 and 23 more]; SLC25A16 [PMID 11756679, 14598172, 15507492]; SLC25A2 [PMID 1904693, 4424190, 6432599, 7690540, 7718542, 9751058 and 23 more]; SLC25A21 [PMID 4424886, 4441366, 5099217, 8329439, 10585886, 11083877 and 3 more]; SLC27A2 [PMID 9759482, 9784915, 10198260, 10479480, 10675551, 11060359 and 11 more].
FASN catalyses a step that follows the step catalysed by SLC27A3 [PMID 9759482, 14598172, 16357361, 16868315, 17495600, 17901542 and 1 more]; SLC27A4 [PMID 9, 2009, 2669958, 9759482, 10518211, 11756679 and 9 more]; SLC27A5 [PMID 9759482, 14598172, 16357361, 16868315, 17495600, 17901542 and 1 more]; SLC27A6 [PMID 9759482, 14598172, 16357361, 16868315, 17495600, 17901542 and 1 more]; SLC28A2 [PMID 1550832, 8438778, 12856181]; SLC28A3 [PMID 1550832, 8438778, 12856181]; SLC29A1 [PMID 1550832, 8438778, 10722669, 12838422, 14607828]; SLC29A2 [PMID 1550832, 8438778, 10722669, 12838422]; SLC29A3 [PMID 1550832, 2925670, 8438778, 12838422, 15701636]; SLC2A1 [PMID 1701966, 2182619, 2656669, 3103217, 3109378, 3170580 and 24 more]; SLC2A10 [PMID 1701966, 2182619, 2656669, 3103217, 3109378, 3170580 and 24 more]; SLC2A11 [PMID 1701966, 2182619, 2656669, 3103217, 3109378, 3170580 and 24 more]; SLC2A12 [PMID 1701966, 2182619, 2656669, 3103217, 3109378, 3170580 and 24 more]; SLC2A13 [PMID 1313850, 1992775, 3085711, 7822436, 8240303, 10785372 and 2 more]; SLC2A14 [PMID 1701966, 2182619, 2656669, 3103217, 3109378, 3170580 and 24 more]; SLC2A2 [PMID 1701966, 2182619, 2656669, 3103217, 3109378, 3170580 and 24 more]; SLC2A3 [PMID 1701966, 2182619, 2656669, 3103217, 3109378, 3170580 and 24 more]; SLC2A4 [PMID 1701966, 2182619, 2656669, 3103217, 3109378, 3170580 and 24 more]; SLC2A6 [PMID 1701966, 2182619, 2656669, 3103217, 3109378, 3170580 and 24 more]; SLC2A7 [PMID 1701966, 2182619, 2656669, 3103217, 3109378, 3170580 and 24 more]; SLC2A8 [PMID 1701966, 2182619, 2656669, 3103217, 3109378, 3170580 and 24 more]; SLC2A9 [PMID 1701966, 2182619, 2656669, 3103217, 3109378, 3170580 and 24 more]; SLC33A1 [PMID 2669958, 11756679, 12739170, 15507492]; SLC3A1 [PMID 3109378]; SLC3A2 [PMID 3109378].
FASN catalyses a step that follows the step catalysed by SLC5A1 [PMID 2490366, 3109378, 8063771, 11024018, 11034615, 12748858]; SLC5A10 [PMID 1372904, 1415574, 3109378, 7537337, 7789985, 8282810 and 4 more]; SLC5A11 [PMID 1313850, 1372904, 1992775, 3085711, 7537337, 7789985 and 7 more]; SLC5A12 [PMID 1372904, 1415574, 3109378, 7537337, 7789985, 8282810 and 4 more]; SLC5A2 [PMID 1372904, 1415574, 3109378, 7537337, 7789985, 8282810 and 4 more]; SLC5A3 [PMID 1313850, 1372904, 1415574, 1992775, 3085711, 3109378 and 12 more]; SLC5A9 [PMID 1372904, 1415574, 3109378, 7537337, 7789985, 8282810 and 4 more]; SLC7A5 [PMID 1904693, 4424190, 6432599, 7690540, 7718542, 9751058 and 23 more]; SLC7A6 [PMID 1904693, 4424190, 6432599, 7690540, 7718542, 9751058 and 23 more]; SLC7A9 [PMID 3109378, 4424886, 4441366, 5099217, 8329439, 10585886 and 4 more]; SOAT1 [PMID 8407899, 11756679, 15507492, 15850387]; SOAT2 [PMID 11756679, 15507492]; SPTLC1 [PMID 11756679, 15507492]; SPTLC2 [PMID 11756679, 15507492]; SUCLA2 [PMID 4424886, 4441366, 5099217, 8329439, 9765291, 10585886 and 3 more]; SUCLG1 [PMID 4424886, 4441366, 5099217, 8329439, 9765291, 10585886 and 3 more]; SUCLG2 [PMID 4424886, 4441366, 5099217, 8329439, 9765291, 10585886 and 3 more]; SUOX [PMID 1904693, 4424190, 6432599, 7515853, 7690540, 7718542 and 24 more]; TAT [PMID 1973834, 4424886, 4441366, 5099217, 8329439, 10585886 and 3 more]; TMLHE [PMID 627563, 4424886, 4441366, 5099217, 8329439, 10585886 and 5 more]; TREH [PMID 3109378, 9427547, 12065209]; TUBA8 [PMID 4452359, 6137188, 7567999, 7834997, 8962082, 11750882 and 2 more]; UGT1A10 [PMID 9295054, 15117964, 16847695, 16983557]; UROD [PMID 4424886, 4441366, 5099217, 8329439, 10585886, 14598172 and 2 more].
FASN catalyses a step that precedes the step catalysed by AACS [PMID 2669958, 7061490, 7567999, 9759482, 10843999, 11756679 and 7 more]; AANAT [PMID 8661026, 11756679, 15507492]; ABAT [PMID 4424886, 4441366, 5099217, 7721088, 8329439, 10407778 and 5 more]; ABCA1 [PMID 911815, 11004451, 11078698, 11311135, 11742806, 14770309 and 2 more]; ABCC1 [PMID 16847695, 16983557]; ABCD1 [PMID 2669958, 4424886, 4441366, 5099217, 8329439, 10585886 and 7 more]; ACAA1 [PMID 1550553, 1651711, 1679347, 6766863, 7150615, 7567999 and 6 more]; ACACA [PMID 11756679, 15507492]; ACACB [PMID 11756679, 15507492]; ACAT2 [PMID 2669958, 7567999, 11756679, 15507492, 15733928]; ACE2 [PMID 911815, 10969042, 11004451, 11078698, 11311135, 11742806 and 2 more]; ACLY [PMID 1371749, 2295639, 2669958, 7567999, 11756679, 12689621 and 8 more]; ACO1 [PMID 4424886, 4441366, 5099217, 8087205, 8329439, 10585886 and 3 more]; ACO2 [PMID 4424886, 4441366, 5099217, 8087205, 8329439, 10585886 and 3 more]; ACOT12 [PMID 238571, 2669958, 2901103, 6109001, 10843999, 11756679 and 4 more]; ACOT6 [PMID 2669958, 9153233, 10092594, 10578051, 10817395, 10944470 and 7 more]; ACP2 [PMID 2669958, 3741411, 6884990, 10884298, 11756679, 12239217 and 3 more]; ACP3 [PMID 2669958, 3741411, 6884990, 10884298, 11756679, 12239217 and 3 more]; ACP5 [PMID 2669958, 3741411, 6884990, 10884298, 11756679, 12239217 and 3 more]; ACP6 [PMID 2669958, 3741411, 6884990, 10884298, 11756679, 12239217 and 3 more]; ACSBG2 [PMID 2669958, 7567999, 10954726, 11756679, 12689621, 12975357 and 4 more]; ACSL1 [PMID 1531127, 2669958, 7567999, 9759482, 9784915, 10479480 and 13 more]; ACSL3 [PMID 1531127, 2669958, 7567999, 9759482, 9784915, 10479480 and 17 more]; ACSL4 [PMID 2669958, 9759482, 9784915, 10479480, 10675551, 11060359 and 12 more]; ACSL5 [PMID 1531127, 2669958, 9759482, 9784915, 10479480, 10548543 and 11 more].